iECNA114_1301: Methionine Metabolism
Organism: Escherichia coli NA114
14 reactions and 13 genes.
The model file names no subsystems; reactions are grouped by the subsystem or pathway that their identifiers have in BiGG, VMH, KEGG or MetaCyc, so a group may be only a fragment of its pathway.

1. S-adenosylhomocysteine nucleosidase, EC 3.2.2.9
   S-Adenosyl-L-homocysteine + H2O -> Adenine + S-Ribosyl-L-homocysteine  (cytosol)
   Genes: ECNA114_0150
   Rhea 17806, 17808; KEGG R00194; MetaNetX MNXR95625

2. S-ribosylhomocysteine cleavage enzyme, EC 4.4.1.21
   S-Ribosyl-L-homocysteine -> 4,5-dihydroxy-2,3-pentanedione + L-Homocysteine  (cytosol)
   Genes: ygaG [ECNA114_2722]
   Rhea 17754, 17753; KEGG R01291; MetaNetX MNXR104026

3. 4,5-dihydroxy-2,3-pentanedione cyclization (spontaneous)
   4,5-dihydroxy-2,3-pentanedione -> (2R,4S)-2-methyl-2,4-dihydroxydihydrofuran-3-one  (cytosol)
   Genes: none (spontaneous)
   Rhea 35157, 35158; MetaNetX MNXR97442

4. (2R,4S)-2-methyl-2,3,3,4-tetrahydroxytetrahydrofuran synthesis (spontaneous)
   H2O + (2R,4S)-2-methyl-2,4-dihydroxydihydrofuran-3-one -> (2R,4S)-2-methyl-2,3,3,4-tetrahydroxytetrahydrofuran  (cytosol)
   Genes: none (spontaneous)
   Rhea 35161, 35162; MetaNetX MNXR101756

5. 4,5-dihydroxy-2,3-pentanedione cyclization (spontaneous)
   4,5-dihydroxy-2,3-pentanedione -> H2O + 4-hydroxy-5-methyl-3(2H)-furanone  (cytosol)
   Genes: none (spontaneous)
   MetaNetX MNXR97441

6. Methionine synthase, EC 2.1.1.13
   5-Methyltetrahydrofolate + L-Homocysteine -> H+ + L-Methionine + 5,6,7,8-Tetrahydrofolate  (cytosol)
   Genes: metH [ECNA114_4168] or metE [ECNA114_4121]
   Rhea 11173, 11175; KEGG R00946; MetaNetX MNXR101481

7. Methionine adenosyltransferase, EC 2.5.1.6
   ATP + H2O + L-Methionine -> S-Adenosyl-L-methionine + Phosphate + Diphosphate  (cytosol)
   Genes: metK [ECNA114_2989]
   Rhea 21082, 21081; KEGG R00177; MetaNetX MNXR101407

8. Methionine oxidation (spontaneous)
   Hydrogen peroxide + L-Methionine -> H2O + L-Methionine Sulfoxide  (cytosol)
   Genes: none (spontaneous)
   MetaNetX MNXR101479

9. L-methionine-S-oxide reductase, EC 1.8.4.14, 1.8.4.13
   L-Methionine Sulfoxide + Reduced thioredoxin -> H2O + L-Methionine + Oxidized thioredoxin  (cytosol)
   Genes: (msrA [ECNA114_4441] and trxC [ECNA114_2655]) or (msrA [ECNA114_4441] and trxA [ECNA114_3919])
   KEGG R02025; MetaNetX MNXR101484

10. Methionine oxidation 2 (spontaneous)
   Hydrogen peroxide + L-Methionine -> H2O + L-methionine-R-sulfoxide  (cytosol)
   Genes: none (spontaneous)
   MetaNetX MNXR138590

11. L-methionine-R-sulfoxide reductase, EC 1.8.4.14
   L-methionine-R-sulfoxide + Reduced thioredoxin -> H2O + L-Methionine + Oxidized thioredoxin  (cytosol)
   Genes: (yeaA [ECNA114_1824] and trxC [ECNA114_2655]) or (yeaA [ECNA114_1824] and trxA [ECNA114_3919])
   KEGG R07608; MetaNetX MNXR138594

12. Homoserine O-succinyltransferase, EC 2.3.1.46
   L-Homoserine + Succinyl-CoA -> CoA + O-Succinyl-L-homoserine  (cytosol)
   Genes: metA [ECNA114_4162]
   Rhea 22010, 22011; KEGG R01777; MetaNetX MNXR100741

13. O-succinylhomoserine lyase (L-cysteine), EC 2.5.1.48
   L-Cysteine + O-Succinyl-L-homoserine -> L-Cystathionine + H+ + Succinate  (cytosol)
   Genes: metB [ECNA114_4078]
   Rhea 20398, 20399; KEGG R03260; MetaNetX MNXR104380

14. Cystathionine b-lyase, EC 4.4.1.8
   L-Cystathionine + H2O -> L-Homocysteine + Ammonium + Pyruvate  (cytosol)
   Genes: ECNA114_1669 or metC [ECNA114_3089]
   Rhea 13967, 13965; KEGG R01286; MetaNetX MNXR96469

Genes: ECNA114_0150, ECNA114_1669, metC, metA, metK, metH, metE, msrA, trxC, trxA, yeaA, ygaG, metB